MNXR202592: reaction in the MetaNetX namespace

Reaction: reduced [NADPH--hemoprotein reductase] (MNXM1090405) + pre-flavunoidine (MNXM1378599) + O2 (MNXM735438) = oxidized [NADPH--hemoprotein reductase] (MNXM1090406) + 10-hydroxy-pre-flavunoidine (MNXM1379582) + H2O (WATER)
Not balanced or not checked.
Compounds:
- reduced [NADPH--hemoprotein reductase] (MNXM1090405; rheaG:11964)
- pre-flavunoidine (MNXM1378599; chebi:194090), C22H42N2O, charge 2, SMILES CC1CCC2C13CCC1(C)OC2(C)C([NH2+]CCCCC[NH+](C)C)C1C3
- O2 (MNXM735438; chebi:15379), O2, charge 0, SMILES O=O
- oxidized [NADPH--hemoprotein reductase] (MNXM1090406; rheaG:11965)
- 10-hydroxy-pre-flavunoidine (MNXM1379582; chebi:195495), C22H42N2O2, charge 2, SMILES CC1CCC2C3(C)OC4(C)CC(O)C12CC4C3[NH2+]CCCCC[NH+](C)C
- H2O (WATER; mnx:WATER), H2O, charge 0, SMILES [H]O[H]

The same reaction in each source database:
- Rhea 77083: pre-flavunoidine + reduced [NADPH--hemoprotein reductase] + O2 = 10-hydroxy-pre-flavunoidine + oxidized [NADPH--hemoprotein reductase] + H2O + H(+)
